microRNA: hsa-miR-7849-3p
Species: Homo sapiens
Database: miRTarBase
Content: experimentally tested microRNA to target interactions; genes are those of the organism named

Weak evidence from HITS-CLIP, PMID 19536157 (4):
CYYR1 RLIM TGFBR2 ZNF546

Weak evidence from HITS-CLIP, PMID 21572407 (1):
TSPAN6

Weak evidence from HITS-CLIP, PMID 23313552 (3):
ICOSLG, KLF10, SEMA4D

Weak evidence from HITS-CLIP, PMID 23824327 (6):
MSH6 FASLG PDE3A PKIA RMDN1 QNG1

Weak evidence from HITS-CLIP, PMID 27418678 (5):
GPR75-ASB3, FDFT1, ASB3, NEUROD1, LPP

Weak evidence from PAR-CLIP, HITS-CLIP, PMID 21572407 (1):
UBR3

Weak evidence from PAR-CLIP, PMID 20371350 (12):
- EIF1AX (eukaryotic translation initiation factor 1A X-linked)
- CTNNB1 (catenin beta 1)
- ID4 (inhibitor of DNA binding 4)
- SLFN11 (schlafen family member 11)
- WNK1 (WNK lysine deficient protein kinase 1)
- JKAMP (JNK1/MAPK8 associated membrane protein)
- EIF4A2 (eukaryotic translation initiation factor 4A2)
- TSN (translin)
- SLC7A2 (solute carrier family 7 member 2)
- E2F3 (E2F transcription factor 3)
- OPA3 (outer mitochondrial membrane lipid metabolism regulator OPA3)
- ORC4 (origin recognition complex subunit 4)

Weak evidence from PAR-CLIP, PMID 21572407 (18):
AASDHPPT, BBX, CHD1, DYRK2, HNRNPR, NUFIP2, PTPRK, SIX4, SLC16A14, SLC39A6, SMU1, SOBP, TBC1D8, TRIM36, VEZF1, ZNF100, ZNF589, ZNF639

Weak evidence from PAR-CLIP, PMID 22012620 (7):
ACSS3 ARL13B SKIL RAB32 TWF1 DIPK1C SULT1B1

Weak evidence from PAR-CLIP, PMID 22100165 (1):
DENND4C

Weak evidence from PAR-CLIP, PMID 23446348 (9):
- RNF11 (ring finger protein 11)
- HAUS3 (HAUS augmin like complex subunit 3)
- LCOR (ligand dependent nuclear receptor corepressor)
- NIBAN1 (niban apoptosis regulator 1)
- SNX16 (sorting nexin 16)
- CDK6 (cyclin dependent kinase 6)
- SON (SON DNA and RNA binding protein)
- RRAGD (Ras related GTP binding D)
- PNMA2 (PNMA family member 2)

Weak evidence from PAR-CLIP, PMID 23592263 (6):
- CCND2 (cyclin D2)
- GON7 (GON7 subunit of KEOPS complex)
- IRF2BP2 (interferon regulatory factor 2 binding protein 2)
- RHOB (ras homolog family member B)
- TMEM64 (transmembrane protein 64)
- TMTC1 (transmembrane O-mannosyltransferase targeting cadherins 1)

Weak evidence from PAR-CLIP, PMID 27292025 (3):
ABL2, FBXO21, LUZP1
